EC 3.1.1.50: wax-ester hydrolase

Class: Hydrolases (EC 3.-.-.-) > Acting on ester bonds (EC 3.1.-.-) > Carboxylic ester hydrolases (EC 3.1.1.-)
Reaction catalysed:
- a long-chain alcohol wax ester + H2O = a long chain fatty alcohol + a long-chain fatty acid + H(+)
Rhea reactions: a long-chain alcohol wax ester + H2O = a long chain fatty alcohol + a long-chain fatty acid + H(+) (RHEA:13577)
Comments:
- Also acts on long-chain acylglycerol, but not diacyl- or triacylglycerols.
